N-Acetyl-D-galactosaminyl-polypeptide (cpd12535) in ModelSEED biochemistry

formula C8H14NO6R, charge 0, mass 0.0; SMILES *O[C@H]1O[C@H](CO)[C@H](O)[C@H](O)[C@H]1NC(C)=O

Synonyms: N-Acetyl-alpha-D-galactosaminyl-R; N-Acetyl-alpha-D-galactosaminyl-polypeptide

KEGG C04387

Formed in:
- UDP-N-acetyl-D-galactosamine + Polypeptide <=> UDP + N-Acetyl-D-galactosaminyl-polypeptide (rxn06116, EC 2.4.1.41)
Consumed in:
- UDP-N-acetylglucosamine + N-Acetyl-D-galactosaminyl-polypeptide <=> UDP + H+ + N-Acetyl-beta-D-glucosaminyl-1,3-N-acetyl-D-galactosaminyl-R (rxn39401)